# D-altritol 5-dehydrogenase
KEGG ortholog K21616
Symbol: znd
EC: 1.1.1.407
